Relations of Homo sapiens SPATS2L in Comparative Toxicogenomics Database, through Pathway Commons
Gene-to-gene relations here were derived automatically, often by joining two papers through a shared chemical. They need not mean that one gene acts on the other.

SPATS2L has its expression controlled by FGF2 [PMID 37664457]; NOG [PMID 27188386]; PPARA [PMID 19710929].
SPATS2L has its state changed by ABCB1 [PMID 25728017, 28903495]; ALAD [PMID 16341691, 19515364, 20510440, 28903495, 30025905, 30081045]; ALDH2 [PMID 28212632, 28903495]; BACH1 [PMID 28903495, 36096218]; GCLM [PMID 25728017, 28903495]; GSTT1 [PMID 25728017, 28903495]; HECTD4 [PMID 28212632, 28903495]; MT2A [PMID 22005883, 28903495]; MYL2 [PMID 28212632, 28903495]; SLC11A2 [PMID 25483413, 28903495]; SLC4A7 [PMID 17687451, 28903495]; STIM1 [PMID 24953315, 28903495]; TRPC1 [PMID 24953315, 28903495]; VDR [PMID 19515364, 20692022, 23433214, 28903495].
SPATS2L is affected by 17beta-estradiol [PMID 18556351, 21185374, 31614463]; BKM120 [PMID 36139627]; CGP 52608 [PMID 28238834]; CH-223191 [PMID 28655636]; Salinomycin [PMID 19682730]; acrylamide [PMID 32763439]; aflatoxin B1 [PMID 27153756]; all-trans-retinoic acid [PMID 21934132, 23724009, 23830798, 33167477]; aristolochic acid A [PMID 33212167]; benzo[a]pyrene [PMID 27901495, 32717239]; bisphenol A [PMID 31601247, 37567409]; cadmium atom [PMID 35301059]; caffeine [PMID 35688186]; carbamazepine [PMID 25979313]; cobalt dichloride [PMID 19320972, 24386269]; copper(II) sulfate [PMID 19549813]; cyclosporin A [PMID 27989131]; dorsomorphin [PMID 27188386]; doxorubicin [PMID 29803840]; ethyl methanesulfonate [PMID 23649840]; formaldehyde [PMID 23649840]; gallic acid [PMID 34408198]; isobutanol [PMID 29432896]; ivermectin [PMID 32959892]; lead(0) [PMID 28903495].
SPATS2L is affected by leflunomide [PMID 28988120]; methotrexate [PMID 24449571]; methyl methanesulfonate [PMID 23649840]; ochratoxin A [PMID 22124623]; paracetamol [PMID 21420995, 26690555]; phenylmercury acetate [PMID 26272509, 27188386]; pirinixic acid [PMID 19710929]; ribonucleotide; sodium arsenite [PMID 19005571, 20020861, 30528433]; sodium dichromate [PMID 17685462]; sotorasib [PMID 36139627]; sunitinib [PMID 31533062]; theophylline [PMID 18951874]; trametinib [PMID 36139627]; valproic acid [PMID 25979313, 29154799].
SPATS2L is in a complex with RORA.